Category: mia
Organism: Homo sapiens
Source: HGNC, functional category of intercellular communication
Parent category: ligand

Members (2):
MIA, OTOR